# exoenzyme U
KEGG ortholog K16638
Symbol: exoU

Functional classification
KEGG Orthology (KO) > Brite Hierarchies > Protein families: signaling and cellular processes > Bacterial toxins
Bacterial toxins > Type II toxins: Membrane damaging toxins > Toxins that enzymatically damage the membrane

References
Aktories K and Barbieri JT. Bacterial cytotoxins: targeting eukaryotic switches. Nat Rev Microbiol 3:397-410 (2005) doi:10.1038/nrmicro1150
Hauser AR. The type III secretion system of Pseudomonas aeruginosa: infection by injection. Nat Rev Microbiol 7:654-65 (2009) doi:10.1038/nrmicro2199
Filloux A. Protein Secretion Systems in Pseudomonas aeruginosa: An Essay on Diversity, Evolution, and Function. Front Microbiol 2:155 (2011) doi:10.3389/fmicb.2011.00155
